Fam54a: innate immunity interactions
Curated in InnateDB. Organism: Mus musculus.

Stat4 interacts with Fam54a (transcriptional regulation; Fam54a dna). chromatin immunoprecipitation array, CD4-positive helper T cell, PMID 19710469